(3R)-hydroxy-(17Z,20Z,23Z,26Z,29Z)-dotriacontapentaenoyl-CoA (cpd40737) in ModelSEED biochemistry

formula C53H84N7O18P3S, charge -4; SMILES CC/C=C\C/C=C\C/C=C\C/C=C\C/C=C\CCCCCCCCCCCCC[C@@H](O)CC(=O)SCCNC(=O)CCNC(=O)[C@H](O)C(C)(C)COP(=O)([O-])OP(=O)([O-])OC[C@H]1O[C@@H](n2cnc3c(N)ncnc32)[C@H](O)[C@@H]1OP(=O)([O-])[O-]; InChIKey KPOSZALBEXIMSM-JMHZWYDESA-J

Synonyms: (3R,17Z,20Z,23Z,26Z,29Z)-3-hydroxydotriacontapentaenoyl-coenzyme A(4-); (R)-3-OH-C32:5(omega-3)-CoA(4-); (R)-3-hydroxy-(17Z,20Z,23Z,26Z,29Z)-dotriacontapentaenoyl-CoA(4-); (R)-3-hydroxy-(17Z,20Z,23Z,26Z,29Z)-dotriacontapentaenoyl-coenzyme A(4-); 3'-phosphonatoadenosine 5'-{3-[(3R)-3-hydroxy-4-({3-[(2-{[(3R,17Z,20Z,23Z,26Z,29Z)-3-hydroxydotriaconta-17,20,23,26,29-pentaenoyl]sulfanyl}ethyl)amino]-3-oxopropyl}amino)-2,2-dimethyl-4-oxobutyl] diphosphate}; D-3-hydroxy-(17Z,20Z,23Z,26Z,29Z)-dotriacontapentaenoyl-CoA(4-)

ChEBI 76473

Formed in:
- NADPH + H+ + 3-oxo-(17Z,20Z,23Z,26Z,29Z)-dotriacontapentaenoyl-CoA <=> NADP + (3R)-hydroxy-(17Z,20Z,23Z,26Z,29Z)-dotriacontapentaenoyl-CoA (rxn51000)
Consumed in:
- (3R)-hydroxy-(17Z,20Z,23Z,26Z,29Z)-dotriacontapentaenoyl-CoA <=> H2O + (2E,17Z,20Z,23Z,26Z,29Z)-dotriacontahexaenoyl-CoA (rxn51001)